A compound

## Properties
* Formula: C46H58N4O9
* Exact mass: 810.4204
* Mol weight: 810.97

## Reactions
* 3',4'-Anhydrovinblastine <=> this compound (R05859)
* this compound <=> Vincristine (R05860)

## Pathways
* Indole alkaloid biosynthesis (map00901)
* Biosynthesis of alkaloids derived from shikimate pathway (map01063)
* Metabolic pathways (map01100)
* Biosynthesis of secondary metabolites (map01110)
* Bile secretion (map04976)

## Modules
* Vinblastine biosynthesis, geissoschizine => this compound (M00965)

## Classification
* Phytochemical compounds > Alkaloids > Alkaloids derived from tryptophan and anthranilic acid > Indole alkaloids
* Natural toxins > Phytotoxins > Alkaloids > Indole alkaloids
* Secondary metabolites in pathway maps [br08011.html] > Biosynthetic pathways and modules of secondary metabolites

Name of this compound: Vinblastine
KEGG compound C07201

## Comment
* Same as: D08675

## Cross-references
* CAS: 865-21-4
* PubChem: 9410
* ChEBI: 27375
* KNApSAcK: C00001781
* J-GLOBAL: J10.131A
